PurR regulon
Actinobacillus pleuropneumoniae serovar 7 str. AP76, RegPrecise 3

Biological process: Purine metabolism
Effector: Hypoxanthine; Guanine
Regulator family: LacI
Regulator locus tag: APP7_0876
Regulog: PurR - Pasteurellales
Regulator type: Transcription factor
Regulation mode: repressor
Size: 13 genes in 10 operons
Method: comparative genomics reconstruction; positions are relative to the first gene's start codon

Regulated operons:
Operon xanP
  Site: GCGCAAACGTTTGCGC at -69 (score 5.6)
  xanP (APP7_1137): Xanthine permease
Operon purC
  Site: TCGCAATCGTTTGCGT at -64 (score 5.9)
  purC (APP7_2105): Phosphoribosylaminoimidazole-succinocarboxamide synthase (EC 6.3.2.6)
Operon folD
  Site: TAGCAAACGTTTGCAA at -40 (score 5.2)
  folD (APP7_0956): Methylenetetrahydrofolate dehydrogenase (NADP+) (EC 1.5.1.5) / Methenyltetrahydrofolate cyclohydrolase (EC 3.5.4.9)
Operon yjcD
  Site: ATGCAAACGTTTGCTT at -82 (score 6.1)
  yjcD (APP7_1129): Prediceted xanthine/uracil permease
Operon purL
  Site: ATGCAAACGTTTGCGT at -68 (score 6.1)
  purL (APP7_1743): Phosphoribosylformylglycinamidine synthase, synthetase subunit (EC 6.3.5.3) / Phosphoribosylformylglycinamidine synthase, glutamine amidotransferase subunit (EC 6.3.5.3)
Operon purH
  Site: AAGCAAACGTTTGCGT at -65 (score 6.2)
  purH (APP7_1011): IMP cyclohydrolase (EC 3.5.4.10) / Phosphoribosylaminoimidazolecarboxamide formyltransferase (EC 2.1.2.3)
Operon purE-ansB-purK
  Site: AAGCAAACGTTTGCCT at -66 (score 6)
  purE (APP7_0699): Phosphoribosylaminoimidazole carboxylase catalytic subunit (EC 4.1.1.21)
  ansB (APP7_0700): L-asparaginase (EC 3.5.1.1)
  purK (APP7_0701): Phosphoribosylaminoimidazole carboxylase ATPase subunit (EC 4.1.1.21)
Operon purD
  Site: ACGCAAACGTTTGCTT at -39 (score 6.3)
  purD (APP7_1231): Phosphoribosylamine-glycine ligase (EC 6.3.4.13)
Operon glyA
  Site: GCGCAAACGTTTGCGC at -49 (score 5.6)
  glyA (APP7_0213): Serine hydroxymethyltransferase (EC 2.1.2.1)
Operon cvpA-purF
  Site: ACGCAAACGTTTTCTT at -55 (score 6.1)
  cvpA (APP7_0448): Colicin V production protein
  purF (APP7_0449): Amidophosphoribosyltransferase (EC 2.4.2.14)
